EC 1.13.11.52: indoleamine 2,3-dioxygenase (BRENDA) (part 2 of 19)
Reaction: D-tryptophan + O2 = N-formyl-D-kynurenine
Reaction and mechanism in Homo sapiens: L-tryptophan + O2 = N-formyl-L-kynurenine (density functional theory calculations have been performed to elucidate the new reaction mechanism of oxidative cleavage of Trp) [Chung 2008]; L-tryptophan + O2 = N-formyl-L-kynurenine (density functional theory calculations have been performed to elucidate the reaction mechanism of oxidative cleavage of Trp) [Chung 2008]; L-tryptophan + O2 = N-formyl-L-kynurenine (Criegee type rearrangement for ring opening) [Macchiarulo 2009]; L-tryptophan + O2 = N-formyl-L-kynurenine (steady-state kinetic catalytic mechanism of hIDO1) [Kolawole 2015]; L-tryptophan + O2 = N-formyl-L-kynurenine (electrophilic or radical addition reaction mechanism via formation of a transient ferryl intermediate, assigned as a Compound II (ferryl) species, during oxidation of L-Trp, 1-methyl-L-Trp, and a number of other substrate analogues, overview. A common reaction mechanism for indoleamine 2,3-dioxygenase-catalyzed oxidation of tryptophan and other tryptophan analogues is determined) [Booth 2015]
Natural substrates and products in Homo sapiens: L-Trp + O2 -> L-formylkynurenine (initial enzyme of tryptophan degradation pathway) [Thomas 1994]; L-Trp + O2 -> L-formylkynurenine (lipopolysaccharide and muramyl tripeptide upregulate enzyme induction through a mechanism independent of interleukin 1alpha) [Hissong 1995]; L-tryptophan + O2 -> N-formyl-L-kynurenine [Takikawa 2001, Sedlmayr 2003, Kai 2004, Meisel 2004, Daubener 2001, Southan 1996, Sedlmayr 2002, Yasui 1986, Thomas 1999, King 2007, Pearson 2010, Lu 2010, Matsuno 2010, Soerensen 2011, Juergens 2010, John 2010, Di Pucchio 2010, Matteoli 2010, Mailankot 2010, Jiang 2010, Yu 2010, Davydov 2010, Tattevin 2010, Roehrig 2010, Avril 2010]; L-tryptophan + O2 -> N-formyl-L-kynurenine [Samikkannu 2010, Mao 2011, Mouratidis 2010, Orabona 2011, Bonda 2010, Meininger 2011, Huang 2011, Pantouris 2014, Kolawole 2015, Alvarez 2016, Nienhaus 2017, Cheng 2014, Tomek 2017, Eleftheriadis 2015, Eleftheriadis 2016, Booth 2015, Yuasa 2015, Wu 2015, Li 2017, Yamamoto 2014, Lin 2018, Balti 2017, Markwalder 2017, Griglio 2018, Williams 2018]; L-tryptophan + O2 -> N-formyl-L-kynurenine [Kong 2020, Yanagisawa 2019, Klar 2020, Xu 2017, Kwon 2019, Roehrig 2019, Sari 2019, Dolsak 2021]; L-Trp + O2 -> L-formylkynurenine (Trp degradation by the enzyme regulates lymphocyte proliferation) [Kudo 2001]; L-Trp + O2 -> L-formylkynurenine (interleukin-4 inhibits expression of the enzyme in monocytes) [Musso 1994]; L-Trp + O2 -> L-formylkynurenine (activity is increased in important biological processes, such as protection of the fetus from rejection during pregnancy and possibly T cell death in HIV-infected patients) [Terness 2002]; L-Trp + O2 -> L-formylkynurenine (rate-limiting enzyme in the catabolism of tryptophan) [Comings 1995]; L-Trp + O2 -> L-formylkynurenine (induction by interferongamma) [Dai 1990]; in the placenta, inhibition of the enzyme leads to spontaneous abortion. By catabolizing extracellular tryptophan the enzyme inhibits local T cell proliferation thereby preventing placental rejection. This mechanism can also be active in suppressing inflammatory responses in the central neurvous system, where inflammation must be tightly regulated to prevent the loss of irreplaceable neurons. Local expression of the enzyme during inflammation is a self-protection mechanism which limits antigen-specific immune responses in the central nervous system [Kwidzinski 2003]; L-Trp + O2 -> L-formylkynurenine (IDO is the first enzyme in UV-filter pathway. UV-filter biosynthesis is active even in aged lenses) [Takikawa 2003]
Natural substrates and products in Homo sapiens: L-Trp + O2 -> L-formylkynurenine (the enzyme inhibits tumor cell proliferation by tryptophan depletion. IDO-induced suppression of antitumoral immune response in both adenocarcinoma and squamous cell carcinoma) [Sedlmayr 2003]; the oxidative metabolism of melatonin is due, in presence of H2O2, to the activities of both myeloperoxidase, EC 1.11.1.7 and indolemanine 2,3-dioxygenase [Ferry 2005]; first enzyme of the kynurenine pathway of tryptophan metabolism [Littlejohn 2002]; Langerhans cells possess an immunoregulatory function in promoting T cell tolerance by production of IDO [von Bubnoff 2004]; first and rate-limiting enzyme in tryptophan metabolism [Austin 2004]; D-tryptophan + O2 -> N-formyl-D-kynurenine [Meisel 2004, Southan 1996, Sedlmayr 2002, Yasui 1986, Pearson 2010, Lu 2010, Roehrig 2010, Orabona 2011, Meininger 2011, Huang 2011, Kolawole 2015, Alvarez 2016, Nienhaus 2017, Cheng 2014, Tomek 2017, Eleftheriadis 2015, Booth 2015, Li 2017, Yamamoto 2014]; the enzyme plays an important physiological role in the defense mechanism against a variety of infectious pathogens, in the regulation of T-cell function by macrophages and a subset of dendritic cells, and in the synthesis of UV filters in human lenses. Serious problems arise from the unregulated over-expression of the enzyme, which often results in a deleterious systemic Trp depletion and/or the accumulation of neurotoxin, quinolinic acidn the brain. Enzyme expression in malignant tumors helps them to avoid the immune surveillance through a local Trp depletion. The kynurenilation of the lens protein with UV filters thus appears to be the major cause of age-related cataract [Takikawa 2005]; the IDO enzyme is involved in the immune regulation of early atherosclerosis, particularly in young female adults [Pertovaara 2007]; L-tryptophan + O2 -> N-formyl-L-kynurenine (plays an important role in the immune response by catalyzing the oxidative degradation of L-tryptophan that contributes to immune suppression and tolerance) [Thomas 2007]; D-tryptophan + O2 -> N-formyl-D-kynurenine (L-Trp is a better substrate for IDO than D-Trp) [Yanagisawa 2010]; L-tryptophan + O2 -> N-formyl-L-kynurenine (L-Trp is a better substrate for IDO than D-Trp) [Yanagisawa 2010]; serotonin + O2 -> ? [Roehrig 2010, Orabona 2011]; tryptamine + O2 -> ? [Roehrig 2010, Orabona 2011]; 5-hydroxy-L-tryptophan + O2 -> N-formyl-5-hydroxy-L-kynurenine [Orabona 2011]; D-tryptophan + O2 -> N-formyl-D-kynurenine (IDO displays a similar kcat for D- and L-tryptophan, but D-tryptophan has 173folds higher Km) [Capece 2010]
Natural substrates and products in Homo sapiens: L-tryptophan + O2 -> N-formyl-L-kynurenine (IDO displays a similar kcat for D- and L-tryptophan, but D-tryptophan has 173folds higher Km) [Capece 2010]; D-tryptophan + O2 -> N-formyl-D-kynurenine (IDO1) [Fatokun 2013, Kuo 2012]; L-tryptophan + O2 -> N-formyl-L-kynurenine (IDO1 and IDO2) [Fatokun 2013, Kuo 2012]; L-tryptophan + O2 -> N-formyl-L-kynurenine (human TDO displays a major specificity towards L-Trp, structural role of T342 in controlling the substrate stereoselectivity of the enzyme) [Capece 2011]; the enzyme acts as a heme peroxidase that, in the absence of substrates, self-inactivates dioxygenase activity via compound I-initiated protein oxidation. L-Trp protects against dioxygenase inactivation by reacting with compound I and retarding compound II reduction to suppress peroxidase turnover. Catalytic cycle of hemeperoxidase enzymes, and enzyme peroxidase mechanism, overview [Freewan 2013]; the enzyme catalyzes the oxidation of indole by H2O2, with generation of 2- and 3-oxoindole as the major products, in the absence of O2 and reducing agents and is not inhibited by superoxide dismutase or hydroxyl radical scavengers, although it is strongly inhibited by L-Trp. IDO inserts oxygen into indole in a reaction that is mechanistically analogous to the peroxide shunt pathway of cytochrome P450 [Kuo 2012]
Substrates and products in Homo sapiens: L-Trp + O2 -> L-formylkynurenine [Badawy 1979, Littlejohn 2000, Thomas 1994, Hissong 1995, Kudo 2001, Kudo 2000, Musso 1994, Terentis 2002, Terness 2002, Ferry 2005, Takikawa 2005, Pereira 2006]; 5-hydroxy-L-tryptophan + O2 -> N-formyl-5-hydroxy-L-kynurenine [Littlejohn 2000, Littlejohn 2003, Jiang 2010]; D-Trp + O2 -> N-formyl-D-kynurenine [Littlejohn 2000, Kudo 2000]; D-tryptophan + O2 -> N-formyl-D-kynurenine [Littlejohn 2000, Kudo 2000, Littlejohn 2003, Austin 2009, Basran 2008, Yuasa 2007, Lu 2009, Pantouris 2014]; L-5-hydroxytryptophan + O2 -> ? [Littlejohn 2000, Kudo 2000]; L-tryptophan + O2 -> N-formyl-L-kynurenine [Littlejohn 2000, Kudo 2000, Littlejohn 2003, Watanabe 1980, Papadopoulou 2005, Samelson-Jones 2006, Austin 2009, Basran 2008, Chung 2008, Thomas 2007, Yuasa 2007, Rafice 2009, Schefold 2009, Arefayene 2009, Gonzalez Esquivel 2017]; 5-hydroxy-L-tryptophan + O2 -> ? [Kudo 2000]; 5-hydroxytryptamine + O2 -> ? [Kudo 2000, Rafice 2009]; tryptamine + O2 -> ? [Kudo 2000, Takikawa 2005, Rafice 2009]; D-Trp + O2 -> D-formylkynurenine [Ferry 2005, Takikawa 2005]; 1-benzofuran-DL-tryptophan + O2 -> ? (1 mM, 22% activity relative to L-tryptophan, 50 mM potassium phosphate, pH 6.5, 10 mM ascorbic acid, 0.01 mM methylene blue, 0.1 mg catalase, 37°C, 10 min) [Southan 1996]; 1-benzothiophene-DL-tryptophan + O2 -> ? (1 mM, 19% activity relative to L-tryptophan, 50 mM potassium phosphate, pH 6.5, 10 mM ascorbic acid, 0.01 mM methylene blue, 0.1 mg catalase, 37°C, 10 min) [Southan 1996]; 1-methyl-DL-tryptophan + O2 -> ? (1 mM, 7% activity relative to L-tryptophan, 50 mM potassium phosphate, pH 6.5, 10 mM ascorbic acid, 0.01 mM methylene blue, 0.1 mg catalase, 37°C, 10 min) [Southan 1996]; 2-bromo-L-tryptophan + O2 -> ? (1 mM, 21% activity relative to L-tryptophan, 50 mM potassium phosphate, pH 6.5, 10 mM ascorbic acid, 0.01 mM methylene blue, 0.1 mg catalase, 37°C, 10 min) [Southan 1996]; 2-chloro-L-tryptophan + O2 -> ? (1 mM, 33% activity relative to L-tryptophan, 50 mM potassium phosphate, pH 6.5, 10 mM ascorbic acid, 0.01 mM methylene blue, 0.1 mg catalase, 37°C, 10 min) [Southan 1996]; 2-hydroxy-L-tryptophan + O2 -> ? (1 mM, 4% activity relative to L-tryptophan, 50 mM potassium phosphate, pH 6.5, 10 mM ascorbic acid, 0.01 mM methylene blue, 0.1 mg catalase, 37°C, 10 min) [Southan 1996]; 4-methyl-DL-tryptophan + O2 -> ? (1 mM, 33% activity relative to L-tryptophan, 50 mM potassium phosphate, pH 6.5, 10 mM ascorbic acid, 0.01 mM methylene blue, 0.1 mg catalase, 37°C, 10 min) [Southan 1996]

References:
[Badawy 1979] Badawy, A.A. Central role of tryptophan pyrrolase in haem metabolism (1979), Biochem. Soc. Trans., 7, 575-583.
[Littlejohn 2000] Littlejohn, T.K.; Takikawa, O.; Skylas, D.; Jamie, J.F.; Walker, M.J.; Truscott, R.J.W. Expression and purification of recombinant human indoleamine 2,3-dioxygenase (2000), Protein Expr. Purif., 19, 22-29.
[Thomas 1994] Thomas, S.R.; Mohr, D.; Stocker, R. Nitric oxide inhibits indoleamine 2,3-dioxygenase activity in interferon-gamma primed mononuclear phagocytes (1994), J. Biol. Chem., 269, 14457-14464.
[Hissong 1995] Hissong, B.D.; Byrne, G.I.; Padilla, M.L.; Carlin, J.M. Upregulation of interferon-induced indoleamine 2,3-dioxygenase in human macrophage cultures by lipopolysaccharide, muramyl tripeptide, and interleukin-1 (1995), Cell. Immunol., 160, 264-269.
[Takikawa 2001] Takikawa, O.; Littlejohn, T.K.; Truscott, R.J.W. Indoleamine 2,3-dioxygenase in the human lens, the first enzyme in the synthesis of UV filters (2001), Exp. Eye Res., 72, 271-277.
[Kudo 2001] Kudo, Y.; Boyd, C.A.R.; Sargent, I.L.; Redman, C.W.G. Tryptophan degradation by human placental indoleamine 2,3-dioxygenase regulates lymphocyte proliferation (2001), J. Physiol., 535, 207-215.
[Kudo 2000] Kudo, Y.; Boyd, C.A.R. Human placental indoleamine 2,3-dioxygenase: cellular localization and characterization of an enzyme preventing fetal rejection (2000), Biochim. Biophys. Acta, 1500, 119-124.
[Musso 1994] Musso, T.; Gusella, G.L.; Brooks, A.; Longo, D.L.; Varesio, L. Interleukin-4 inhibits indoleamine 2,3-dioxygenase expression in human monocytes (1994), Blood, 83, 1408-1411.
[Terentis 2002] Terentis, A.C.; Thomas, S.R.; Takikawa, O.; Littlejohn, T.K.; Truscott, R.J.W.; Armstrong, R.S.; Yeh, S.R.; Stocker, R. The heme environment of recombinant human indoleamine 2,3-dioxygenase: Structural properties and substrate-ligand interactions (2002), J. Biol. Chem., 277, 15788-15794.
[Terness 2002] Terness, P.; Bauer, T.M.; Rose, L.; Dufter, C.; Watzlik, A.; Simon, H.; Opelz, G. Inhibition of allogeneic T cell proliferation by indoleamine 2,3-dioxygenase-expressing dendritic cells: mediation of suppression by tryptophan metabolites (2002), J. Exp. Med., 196, 447-457.
[Comings 1995] Comings, D.E.; Muhleman, D.; Dietz, G.; Sherman, M.; Forest, G.L. Sequence of human tryptophan 2,3-dioxygenase (TDO2): presence of a glucocorticoid response-like element composed of a GTT repeat and an intronic CCCCT repeat (1995), Genomics, 29, 390-396.
[Dai 1990] Dai, W.; Gupta, S.L. Molecular cloning, sequencing and expression of human interferon-gamma-inducible indoleamine 2,3-dioxygenase cDNA (1990), Biochem. Biophys. Res. Commun., 168, 1-8.
[Kwidzinski 2003] Kwidzinski, E.; Bunse, J.; Kovac, A.D.; Ullrich, O.; Zipp, F.; Nitsch, R.; Bechmann, I. IDO (indolamine 2,3-dioxygenase) expression and function in the CNS (2003), Adv. Exp. Med. Biol., 527, 113-118.
[Takikawa 2003] Takikawa, O.; Truscott, R.J.; Fukao, M.; Miwa, S. Age-related nuclear cataract and indoleamine 2,3-dioxygenase-initiated tryptophan metabolism in the human lens (2003), Adv. Exp. Med. Biol., 527, 277-285.
[Sedlmayr 2003] Sedlmayr, P.; Semlitsch, M.; Gebru, G.; Karpf, E.; Reich, O.; Tang, T.; Wintersteiger, R.; Takikawa, O.; Dohr, G. Expression of indoleamine 2,3-dioxygenase in carcinoma of human endometrium and uterine cervix (2003), Adv. Exp. Med. Biol., 527, 91-95.
[Ferry 2005] Ferry, G.; Ubeaud, C.; Lambert, P.H.; Bertin, S.; Coge, F.; Chomarat, P.; Delagrange, P.; Serkiz, B.; Bouchet, J.P.; Truscott, R.J.W.; Boutin, J.A. Molecular evidence that melatonin is enzymatically oxidized in a different manner than tryptophan: investigations with both indoleamine 2,3-dioxygenase and myeloperoxidase (2005), Biochem. J., 388, 205-215.
[Littlejohn 2002] Littlejohn, T.K.; Takikawa, O.; Jamie, J.F.; Walker, M.J.; Truscott, R.J.W. Production of truncated enzymically active human indoleamine 2,3-dioxygenase using site-directed mutagenesis (2002), Int. Congr. Ser., 1233, 157-160.
[Littlejohn 2003] Littlejohn, T.K.; Takikawa, O.; Truscott, R.J.W.; Walker, M.J. Asp274 and His346 are essential for heme binding and catalytic function of human indolamine 2,3-dioxygenase (2003), J. Biol. Chem., 278, 29525-29531.
[von Bubnoff 2004] von Bubnoff, D.; Bausinger, H.; Matz, H.; Koch, S.; Hacker, G.; Takikawa, O.; Bieber, T.; Hanau, D.; de la Salle, H. Human epidermal langerhans cells express the immunoregulatory enzyme indoleamine 2,3-dioxygenase (2004), J. Invest. Dermatol., 123, 298-304.
[Austin 2004] Austin, C.J.; Mizdrak, J.; Matin, A.; Sirijovski, N.; Kosim-Satyaputra, P.; Willows, R.D.; Roberts, T.H.; Truscott, R.J.; Polekhina, G.; Parker, M.W.; Jamie, J.F. Optimised expression and purification of recombinant human indoleamine 2,3-dioxygenase (2004), Protein Expr. Purif., 37, 392-398.
[Kai 2004] Kai, S.; Goto, S.; Tahara, K.; Sasaki, A.; Tone, S.; Kitano, S. Indolamine 2,3-dioxygenase is necessary for cytolytic activity of natural killer cells (2004), Scand. J. Immunol., 59, 177-182.
[Watanabe 1980] Watanabe, Y.; Fujiwara, M.; Yoshida, R.; Hayaishi, O. Stereospecificity of hepatic L-tryptophan 2,3-dioxygenase (1980), Biochem. J., 189, 393-405.
[Meisel 2004] Meisel, R.; Zibert, A.; Laryea, M.; Gobel, U.; Daubener, W.; Dilloo, D. Human bone marrow stromal cells inhibit allogeneic T-cell responses by indoleamine 2,3-dioxygenase-mediated tryptophan degradation (2004), Blood, 103, 4619-4621.
[Daubener 2001] Daubener, W.; Spors, B.; Hucke, C.; Adam, R.; Stins, M.; Kim, K.S.; Schroten, H. Restriction of Toxoplasma gondii growth in human brain microvascular endothelial cells by activation of indoleamine 2,3-dioxygenase (2001), Infect. Immun., 69, 6527-6531.
[Southan 1996] Southan, M.D.; Truscott, R.J.W.; Jamie, J.F.; Pelosi, L.; Walker, M.J.; Maeda, H.; Iwamoto, Y.; Tone, S. Structural requirements of the competitive binding site of recombinant human indoleamine 2,3-dioxygenase (1996), Med. Chem. Res., 6, 343-352.
[Sedlmayr 2002] Sedlmayr, P.; Blaschitz, A.; Wintersteiger, R.; Semlitsch, M.; Hammer, A.; MacKenzie, C.R.; Walcher, W.; Reich, O.; Takikawa, O.; Dohr, G. Localization of indoleamine 2,3-dioxygenase in human female reproductive organs and the placenta (2002), Mol. Hum. Reprod., 8, 385-391.
[Yasui 1986] Yasui, H.; Takai, K.; Yoshida, R.; Hayaishi, O. Interferon enhances tryptophan metabolism by inducing pulmonary indoleamine 2,3-dioxygenase: its possible occurrence in cancer patients (1986), Proc. Natl. Acad. Sci. USA, 83, 6622-6626.
[Thomas 1999] Thomas, S.R.; Stocker, R. Redox reactions related to indoleamine 2,3-dioxygenase and tryptophan metabolism along the kynurenine pathway (1999), Redox Rep., 4, 199-220.
[Takikawa 2005] Takikawa, O. Biochemical and medical aspects of the indoleamine 2,3-dioxygenase-initiated L-tryptophan metabolism (2005), Biochem. Biophys. Res. Commun., 338, 12-19.
[Papadopoulou 2005] Papadopoulou, N.D.; Mewies, M.; McLean, K.J.; Seward, H.E.; Svistunenko, D.A.; Munro, A.W.; Raven, E.L. Redox and spectroscopic properties of human indoleamine 2,3-dioxygenase and a His303Ala variant: implications for catalysis (2005), Biochemistry, 44, 14318-14328.
[Samelson-Jones 2006] Samelson-Jones, B.J.; Yeh, S.R. Interactions between nitric oxide and indoleamine 2,3-dioxygenase (2006), Biochemistry, 45, 8527-8538.
[Pereira 2006] Pereira, A.; Vottero, E.; Roberge, M.; Mauk, A.G.; Andersen, R.J. Indoleamine 2,3-dioxygenase inhibitors from the Northeastern Pacific Marine Hydroid Garveia annulata (2006), J. Nat. Prod., 69, 1496-1499.
[Austin 2009] Austin, C.J.; Astelbauer, F.; Kosim-Satyaputra, P.; Ball, H.J.; Willows, R.D.; Jamie, J.F.; Hunt, N.H. Mouse and human indoleamine 2,3-dioxygenase display some distinct biochemical and structural properties (2009), Amino Acids, 36, 99-106.
[Basran 2008] Basran, J.; Rafice, S.A.; Chauhan, N.; Efimov, I.; Cheesman, M.R.; Ghamsari, L.; Raven, E.L. A kinetic, spectroscopic, and redox study of human tryptophan 2,3-dioxygenase (2008), Biochemistry, 47, 4752-4760.
[Pertovaara 2007] Pertovaara, M.; Raitala, A.; Juonala, M.; Lehtimaeki, T.; Huhtala, H.; Oja, S.S.; Jokinen, E.; Viikari, J.S.; Raitakari, O.T.; Hurme, M. Indoleamine 2,3-dioxygenase enzyme activity correlates with risk factors for atherosclerosis: the cardiovascular risk in young Finns study (2007), Clin. Exp. Immunol., 148, 106-111.
[King 2007] King, N.J.; Thomas, S.R. Molecules in focus: indoleamine 2,3-dioxygenase (2007), Int. J. Biochem. Cell Biol., 39, 2167-2172.
[Chung 2008] Chung, L.W.; Li, X.; Sugimoto, H.; Shiro, Y.; Morokuma, K. Density functional theory study on a missing piece in understanding of heme chemistry: the reaction mechanism for indoleamine 2,3-dioxygenase and tryptophan 2,3-dioxygenase (2008), J. Am. Chem. Soc., 130, 12299-12309.
[Thomas 2007] Thomas, S.R.; Terentis, A.C.; Cai, H.; Takikawa, O.; Levina, A.; Lay, P.A.; Freewan, M.; Stocker, R. Post-translational regulation of human indoleamine 2,3-dioxygenase activity by nitric oxide (2007), J. Biol. Chem., 282, 23778-23787.
[Yuasa 2007] Yuasa, H.J.; Takubo, M.; Takahashi, A.; Hasegawa, T.; Noma, H.; Suzuki, T. Evolution of vertebrate indoleamine 2,3-dioxygenases (2007), J. Mol. Evol., 65, 705-714.
[Macchiarulo 2009] Macchiarulo, A.; Camaioni, E.; Nuti, R.; Pellicciari, R. Highlights at the gate of tryptophan catabolism: a review on the mechanisms of activation and regulation of indoleamine 2,3-dioxygenase (IDO), a novel target in cancer disease (2009), Amino Acids, 37, 219-229.
[Rafice 2009] Rafice, S.A.; Chauhan, N.; Efimov, I.; Basran, J.; Raven, E.L. Oxidation of L-tryptophan in biology: a comparison between tryptophan 2,3-dioxygenase and indoleamine 2,3-dioxygenase (2009), Biochem. Soc. Trans., 37, 408-412.
[Lu 2009] Lu, C.; Lin, Y.; Yeh, S.R. Inhibitory substrate binding site of human indoleamine 2,3-dioxygenase (2009), J. Am. Chem. Soc., 131, 12866-12867.
[Schefold 2009] Schefold, J.C.; Zeden, J.P.; Fotopoulou, C.; von Haehling, S.; Pschowski, R.; Hasper, D.; Volk, H.D.; Schuett, C.; Reinke, P. Increased indoleamine 2,3-dioxygenase (IDO) activity and elevated serum levels of tryptophan catabolites in patients with chronic kidney disease: a possible link between chronic inflammation and uraemic symptoms (2009), Nephrol. Dial. Transplant., 24, 1901-1908.
[Arefayene 2009] Arefayene, M.; Philips, S.; Cao, D.; Mamidipalli, S.; Desta, Z.; Flockhart, D.A.; Wilkes, D.S.; Skaar, T.C. Identification of genetic variants in the human indoleamine 2,3-dioxygenase (IDO1) gene, which have altered enzyme activity (2009), Pharmacogenet. Genomics, 19, 464-476.
[Yanagisawa 2010] Yanagisawa, S.; Sugimoto, H.; Shiro, Y.; Ogura, T. A specific interaction of L-tryptophan with CO of CO-bound indoleamine 2,3-dioxygenase identified by resonance Raman spectroscopy (2010), Biochemistry, 49, 10081-10088.
[Pearson 2010] Pearson, J.T.; Siu, S.; Meininger, D.P.; Wienkers, L.C.; Rock, D.A. In vitro modulation of cytochrome P450 reductase supported indoleamine 2,3-dioxygenase activity by allosteric effectors cytochrome b5 and methylene blue (2010), Biochemistry, 49, 2647-2656.
[Lu 2010] Lu, C.; Lin, Y.; Yeh, S.R. Spectroscopic studies of ligand and substrate binding to human indoleamine 2,3-dioxygenase (2010), Biochemistry, 49, 5028-5034.
[Matsuno 2010] Matsuno, K.; Takai, K.; Isaka, Y.; Unno, Y.; Sato, M.; Takikawa, O.; Asai, A. S-benzylisothiourea derivatives as small-molecule inhibitors of indoleamine-2,3-dioxygenase (2010), Bioorg. Med. Chem. Lett., 20, 5126-5129.
[Soerensen 2011] Soerensen, R.B.; Hadrup, S.R.; Svane, I.M.; Hjortso, M.C.; Thor Straten, P.; Andersen, M.H. Indoleamine 2,3-dioxygenase specific, cytotoxic T cells as immune regulators (2011), Blood, 117, 2200-2210.
[Juergens 2010] Juergens, B.; Fuchs, D.; Reichenbach, J.; Heitger, A. Intact indoleamine 2,3-dioxygenase activity in human chronic granulomatous disease (2010), Clin. Immunol., 137, 1-4.
[John 2010] John, S.; Thangapandian, S.; Sakkiah, S.; Lee, K.W. Identification of potent virtual leads to design novel indoleamine 2,3-dioxygenase inhibitors: pharmacophore modeling and molecular docking studies (2010), Eur. J. Med. Chem., 45, 4004-4012.
[Di Pucchio 2010] Di Pucchio, T.; Danese, S.; De Cristofaro, R.; Rutella, S. Inhibitors of indoleamine 2,3-dioxygenase: a review of novel patented lead compounds (2010), Expert Opin. Ther. Pat., 20, 229-250.
[Matteoli 2010] Matteoli, G.; Mazzini, E.; Iliev, I.D.; Mileti, E.; Fallarino, F.; Puccetti, P.; Chieppa, M.; Rescigno, M. Gut CD103+ dendritic cells express indoleamine 2,3-dioxygenase which influences T regulatory/T effector cell balance and oral tolerance induction (2010), Gut, 59, 595-604.
[Mailankot 2010] Mailankot, M.; Nagaraj, R.H. Induction of indoleamine 2,3-dioxygenase by interferon-gamma in human lens epithelial cells: apoptosis through the formation of 3-hydroxykynurenine (2010), Int. J. Biochem. Cell Biol., 42, 1446-1454.
[Jiang 2010] Jiang, G.M.; He, Y.W.; Fang, R.; Zhang, G.; Zeng, J.; Yi, Y.M.; Zhang, S.; Bu, X.Z.; Cai, S.H.; Du, J. Sodium butyrate down-regulation of indoleamine 2, 3-dioxygenase at the transcriptional and post-transcriptional levels (2010), Int. J. Biochem. Cell Biol., 42, 1840-1846.
[Yu 2010] Yu, C.J.; Zheng, M.F.; Kuang, C.X.; Huang, W.D.; Yang, Q. Oren-gedoku-to and its constituents with therapeutic potential in Alzheimers disease inhibit indoleamine 2, 3-dioxygenase activity in vitro (2010), J. Alzheimers Dis., 22, 257-266.
[Davydov 2010] Davydov, R.M.; Chauhan, N.; Thackray, S.J.; Anderson, J.L.; Papadopoulou, N.D.; Mowat, C.G.; Chapman, S.K.; Raven, E.L.; Hoffman, B.M. Probing the ternary complexes of indoleamine and tryptophan 2,3-dioxygenases by cryoreduction EPR and ENDOR spectroscopy (2010), J. Am. Chem. Soc., 132, 5494-5500.
[Tattevin 2010] Tattevin, P.; Monnier, D.; Tribut, O.; Dulong, J.; Bescher, N.; Mourcin, F.; Uhel, F.; Le Tulzo, Y.; Tarte, K. Enhanced indoleamine 2,3-dioxygenase activity in patients with severe sepsis and septic shock (2010), J. Infect. Dis., 201, 956-966.
[Roehrig 2010] Roehrig, U.F.; Awad, L.; Grosdidier, A.; Larrieu, P.; Stroobant, V.; Colau, D.; Cerundolo, V.; Simpson, A.J.; Vogel, P.; Van den Eynde, B.J.; Zoete, V.; Michielin, O. Rational design of indoleamine 2,3-dioxygenase inhibitors (2010), J. Med. Chem., 53, 1172-1189.
[Avril 2010] Avril, T.; Saikali, S.; Vauleon, E.; Jary, A.; Hamlat, A.; De Tayrac, M.; Mosser, J.; Quillien, V. Distinct effects of human glioblastoma immunoregulatory molecules programmed cell death ligand-1 (PDL-1) and indoleamine 2,3-dioxygenase (IDO) on tumour-specific T cell functions (2010), J. Neuroimmunol., 225, 22-33.
[Samikkannu 2010] Samikkannu, T.; Rao, K.V.; Gandhi, N.; Saxena, S.K.; Nair, M.P. Human immunodeficiency virus type 1 clade B and C Tat differentially induce indoleamine 2,3-dioxygenase and serotonin in immature dendritic cells: Implications for neuroAIDS (2010), J. NeuroVirol., 16, 255-263.
[Mao 2011] Mao, R.; Zhang, J.; Jiang, D.; Cai, D.; Levy, J.M.; Cuconati, A.; Block, T.M.; Guo, J.T.; Guo, H. Indoleamine 2,3-dioxygenase mediates the antiviral effect of gamma interferon against hepatitis B virus in human hepatocyte-derived cells (2011), J. Virol., 85, 1048-1057.
[Mouratidis 2010] Mouratidis, P.X.; George, A.J. Transfection of indoleamine 2,3 dioxygenase in primary endothelial cells (2010), Methods Mol. Biol., 616, 149-159.
[Orabona 2011] Orabona, C.; Grohmann, U. Indoleamine 2,3-dioxygenase and regulatory function: tryptophan starvation and beyond (2011), Methods Mol. Biol., 677, 269-280.
[Capece 2010] Capece, L.; Arrar, M.; Roitberg, A.E.; Yeh, S.R.; Marti, M.A.; Estrin, D.A. Substrate stereo-specificity in tryptophan dioxygenase and indoleamine 2,3-dioxygenase (2010), Proteins, 78, 2961-2972.
[Bonda 2010] Bonda, D.J.; Mailankot, M.; Stone, J.G.; Garrett, M.R.; Staniszewska, M.; Castellani, R.J.; Siedlak, S.L.; Zhu, X.; Lee, H.G.; Perry, G.; Nagaraj, R.H.; Smith, M.A. Indoleamine 2,3-dioxygenase and 3-hydroxykynurenine modifications are found in the neuropathology of Alzheimer’s disease (2010), Redox Rep., 15, 161-168.
[Fatokun 2013] Fatokun, A.A.; Hunt, N.H.; Ball, H.J. Indoleamine 2,3-dioxygenase 2 (IDO2) and the kynurenine pathway: characteristics and potential roles in health and disease (2013), Amino Acids, 45, 1319-1329.
[Capece 2011] Capece, L.; Lewis-Ballester, A.; Marti, M.A.; Estrin, D.A.; Yeh, S.R. Molecular basis for the substrate stereoselectivity in tryptophan dioxygenase (2011), Biochemistry, 50, 10910-10918.
[Meininger 2011] Meininger, D.; Zalameda, L.; Liu, Y.; Stepan, L.P.; Borges, L.; McCarter, J.D.; Sutherland, C.L. Purification and kinetic characterization of human indoleamine 2,3-dioxygenases 1 and 2 (IDO1 and IDO2) and discovery of selective IDO1 inhibitors (2011), Biochim. Biophys. Acta, 1814, 1947-1954.
[Huang 2011] Huang, Q.; Zheng, M.; Yang, S.; Kuang, C.; Yu, C.; Yang, Q. Structure-activity relationship and enzyme kinetic studies on 4-aryl-1H-1,2,3-triazoles as indoleamine 2,3-dioxygenase (IDO) inhibitors (2011), Eur. J. Med. Chem., 46, 5680-5687.
[Freewan 2013] Freewan, M.; Rees, M.D.; Plaza, T.S.; Glaros, E.; Lim, Y.J.; Wang, X.S.; Yeung, A.W.; Witting, P.K.; Terentis, A.C.; Thomas, S.R. Human indoleamine 2,3-dioxygenase is a catalyst of physiological heme peroxidase reactions: implications for the inhibition of dioxygenase activity by hydrogen peroxide (2013), J. Biol. Chem., 288, 1548-1567.
[Kuo 2012] Kuo, H.H.; Mauk, A.G. Indole peroxygenase activity of indoleamine 2,3-dioxygenase (2012), Proc. Natl. Acad. Sci. USA, 109, 13966-13971.
[Pantouris 2014] Pantouris, G.; Serys, M.; Yuasa, H.J.; Ball, H.J.; Mowat, C.G. Human indoleamine 2,3-dioxygenase-2 has substrate specificity and inhibition characteristics distinct from those of indoleamine 2,3-dioxygenase-1 (2014), Amino Acids, 46, 2155-2163 .
[Kolawole 2015] Kolawole, A.O.; Hixon, B.P.; Dameron, L.S.; Chrisman, I.M.; Smirnov, V.V. Catalytic activity of human indoleamine 2,3-dioxygenase (hIDO1) at low oxygen (2015), Arch. Biochem. Biophys., 570, 47-57 .
[Alvarez 2016] Alvarez, L.; Lewis-Ballester, A.; Roitberg, A.; Estrin, D.A.; Yeh, S.R.; Marti, M.A.; Capece, L. Structural study of a flexible active site loop in human indoleamine 2,3-dioxygenase and its functional implications (2016), Biochemistry, 55, 2785-2793 .
[Nienhaus 2017] Nienhaus, K.; Nickel, E.; Nienhaus, G.U. Substrate binding in human indoleamine 2,3-dioxygenase 1 a spectroscopic analysis (2017), Biochim. Biophys. Acta, 1865, 453-463 .
[Cheng 2014] Cheng, M.F.; Hung, M.S.; Song, J.S.; Lin, S.Y.; Liao, F.Y.; Wu, M.H.; Hsiao, W.; Hsieh, C.L.; Wu, J.S.; Chao, Y.S.; Shih, C.; Wu, S.Y.; Ueng, S.H. Discovery and structure-activity relationships of phenyl benzenesulfonylhydrazides as novel indoleamine 2,3-dioxygenase inhibitors (2014), Bioorg. Med. Chem. Lett., 24, 3403-3406 .
[Tomek 2017] Tomek, P.; Palmer, B.D.; Flanagan, J.U.; Sun, C.; Raven, E.L.; Ching, L.M. Discovery and evaluation of inhibitors to the immunosuppressive enzyme indoleamine 2,3-dioxygenase 1 (IDO1) probing the active site-inhibitor interactions (2017), Eur. J. Med. Chem., 126, 983-996 .
[Eleftheriadis 2015] Eleftheriadis, T.; Pissas, G.; Antoniadi, G.; Liakopoulos, V.; Stefanidis, I. Indoleamine 2,3-dioxygenase depletes tryptophan, activates general control non-derepressible 2 kinase and down-regulates key enzymes involved in fatty acid synthesis in primary human CD4+ T cells (2015), Immunology, 146, 292-300 .
[Eleftheriadis 2016] Eleftheriadis, T.; Pissas, G.; Sounidaki, M.; Tsogka, K.; Antoniadis, N.; Antoniadi, G.; Liakopoulos, V.; Stefanidis, I. Indoleamine 2,3-dioxygenase, by degrading L-tryptophan, enhances carnitine palmitoyltransferaseI activity and fatty acid oxidation, and exerts fatty acid-dependent effects in human alloreactive CD4+ T-cells (2016), Int. J. Mol. Med., 38, 1605-1613 .
[Booth 2015] Booth, E.S.; Basran, J.; Lee, M.; Handa, S.; Raven, E.L. Substrate oxidation by indoleamine 2,3-dioxygenase evidence for a common reaction mechanism (2015), J. Biol. Chem., 290, 30924-30930 .
[Yuasa 2015] Yuasa, H.J.; Ball, H.J. Efficient tryptophan-catabolizing activity is consistently conserved through evolution of TDO enzymes, but not IDO enzymes (2015), J. Exp. Zool. B, 324, 128-140 .
[Wu 2015] Wu, J.S.; Lin, S.Y.; Liao, F.Y.; Hsiao, W.C.; Lee, L.C.; Peng, Y.H.; Hsieh, C.L.; Wu, M.H.; Song, J.S.; Yueh, A.; Chen, C.H.; Yeh, S.H.; Liu, C.Y.; Lin, S.Y.; Yeh, T.K.; Hsu, J.T.; Shih, C.; Ueng, S.H.; Hung, M.S.; Wu, S.Y. Identification of substituted naphthotriazolediones as novel tryptophan 2,3-dioxygenase (TDO) inhibitors through structure-based virtual screening (2015), J. Med. Chem., 58, 7807-7819 .
[Li 2017] Li, R.; Li, H.; Sun, Q.; Liu, L.; Zhang, C.; Ren, X. Indoleamine 2,3-dioxygenase regulates T cell activity through Vav1/Rac pathway (2017), Mol. Immunol., 81, 102-107 .
[Gonzalez Esquivel 2017] Gonzalez Esquivel, D.; Ramirez-Ortega, D.; Pineda, B.; Castro, N.; Rios, C.; Perez de la Cruz, V. Kynurenine pathway metabolites and enzymes involved in redox reactions (2017), Neuropharmacology, 112, 331-345 .
[Yamamoto 2014] Yamamoto, R.; Yamamoto, Y.; Imai, S.; Fukutomi, R.; Ozawa, Y.; Abe, M.; Matuo, Y.; Saito, K. Effects of various phytochemicals on indoleamine 2,3-dioxygenase 1 activity galanal is a novel, competitive inhibitor of the enzyme (2014), PLoS ONE, 9, e88789 .
[Lin 2018] Lin, S.Y.; Yeh, T.K.; Song, J.S.; Hung, M.S.; Cheng, M.F.; Liao, F.Y.; Li, A.S.; Cheng, S.Y.; Lin, L.M.; Chiu, C.H.; Wu, M.H.; Lin, Y.J.; Hsiao, W.; Sun, M.; Wang, Y.H.; Huang, C.H.; Tang, Y.C.; Chang, H.H.; Huang, Z.T.; Chao, Y.S.; Shih, C.; Pan, S.L.; Wu, S.Y.; Kuo, C.C.; Ueng, S.H. 4-Bromophenylhydrazinyl benzenesulfonylphenylureas as indoleamine 2,3-dioxygenase inhibitors with in vivo target inhibition and anti-tumor efficacy (2018), Bioorg. Chem., 77, 600-607 .
[Balti 2017] Balti, M.; Plas, A.; Meinguet, C.; Haufroid, M.; Themans, Q.; Efrit, M.L.; Wouters, J.; Lanners, S. Synthesis of 4- and 5-arylthiazolinethiones as inhibitors of indoleamine 2,3-dioxygenase (2017), Bioorg. Med. Chem. Lett., 27, 3607-3610 .
[Markwalder 2017] Markwalder, J.A.; Seitz, S.P.; Blat, Y.; Elkin, L.; Hunt, J.T.; Pabalan, J.G.; Jure-Kunkel, M.N.; Vite, G.D.; Covello, K. Identification and optimization of a novel series of indoleamine 2,3-dioxygenase inhibitors (2017), Bioorg. Med. Chem. Lett., 27, 582-585 .
[Griglio 2018] Griglio, A.; Torre, E.; Serafini, M.; Bianchi, A.; Schmid, R.; Coda Zabetta, G.; Massarotti, A.; Sorba, G.; Pirali, T.; Fallarini, S. A multicomponent approach in the discovery of indoleamine 2,3-dioxygenase 1 inhibitors Synthesis, biological investigation and docking studies (2018), Bioorg. Med. Chem. Lett., 28, 651-657 .
[Williams 2018] Williams, D.K.; Markwalder, J.A.; Balog, A.J.; Chen, B.; Chen, L.; Donnell, J.; Haque, L.; Hart, A.C.; Mandal, S.K.; Nation, A.; Shan, W.; Vite, G.D.; Covello, K.; Hunt, J.T.; Jure-Kunkel, M.N.; Seitz, S.P. Development of a series of novel o-phenylenediamine-based indoleamine 2,3-dioxygenase 1 (IDO1) inhibitors (2018), Bioorg. Med. Chem. Lett., 28, 732-736 .
[Kong 2020] Kong, K.M.; Zhang, J.W.; Liu, B.Z.; Meng, G.R.; Zhang, Q. Discovery of 5-(pyridin-3-yl)-1H-indole-4,7-diones as indoleamine 2,3-dioxygenase 1 (IDO1) inhibitors (2020), Bioorg. Med. Chem. Lett., 30, 126901 .
[Yanagisawa 2019] Yanagisawa, S.; Kayama, K.; Hara, M.; Sugimoto, H.; Shiro, Y.; Ogura, T. UV Resonance Raman characterization of a substrate bound to human indoleamine 2,3-dioxygenase 1 (2019), Biophys. J., 117, 706-716 .
[Klar 2020] Klar, R.; Michel, S.; Schell, M.; Hinterwimmer, L.; Zippelius, A.; Jaschinski, F. A highly efficient modality to block the degradation of tryptophan for cancer immunotherapy locked nucleic acid-modified antisense oligonucleotides to inhibit human indoleamine 2,3-dioxygenase 1/tryptophan 2,3-dioxygenase expression (2020), Cancer Immunol. Immunother., 69, 57-67 .
[Xu 2017] Xu, H.; Song, Y.; Yang, Q. A novel high throughput virtual screening protocol to discover new indoleamine 2,3-dioxygenase 1 (IDO1) inhibitors (2017), Chem. Pharm. Bull., 65, 714-717 .
[Kwon 2019] Kwon, M.; Ko, S.K.; Jang, M.; Kim, G.H.; Ryoo, I.J.; Son, S.; Ryu, H.W.; Oh, S.R.; Lee, W.K.; Kim, B.Y.; Jang, J.H.; Ahn, J.S. Inhibitory effects of flavonoids isolated from Sophora flavescens on indoleamine 2,3-dioxygenase 1 activity (2019), J. Enzyme Inhib. Med. Chem., 34, 1481-1488 .
[Roehrig 2019] Roehrig, U.F.; Reynaud, A.; Majjigapu, S.R.; Vogel, P.; Pojer, F.; Zoete, V. Inhibition mechanisms of indoleamine 2,3-dioxygenase 1 (IDO1) (2019), J. Med. Chem., 62, 8784-8795 .
[Sari 2019] Sari, S.; Tomek, P.; Leung, E.; Reynisson, J. Discovery and characterisation of dual inhibitors of tryptophan 2,3-dioxygenase (TDO2) and indoleamine 2,3-dioxygenase 1 (IDO1) using virtual screening (2019), Molecules, 24, 4346 .
[Dolsak 2021] Dolsak, A.; Gobec, S.; Sova, M. Indoleamine and tryptophan 2,3-dioxygenases as important future therapeutic targets (2021), Pharmacol. Ther., 221, 107746 .